Ortholog: olivetolic acid cyclase
KEGG ortholog K20508
Symbol: OAC
EC: 4.4.1.26

## Reactions catalysed
3,5,7-Trioxododecanoyl-CoA <=> CoA + 2,4-Dihydroxy-6-pentylbenzoate (R10278)

## Pathways
Biosynthesis of various plant secondary metabolites (map00999)
Metabolic pathways (map01100)
Biosynthesis of secondary metabolites (map01110)

## Modules
Cannabidiol biosynthesis, malonyl-CoA => cannabidiol/dronabinol (M00894)

## Functional classification
Enzymes > 4. Lyases > 4.4  Carbon-sulfur lyases > 4.4.1  Carbon-sulfur lyases (only sub-subclass identified to date) > 4.4.1.26  olivetolic acid cyclase

## References
Gagne SJ et al. Identification of olivetolic acid cyclase from Cannabis sativa reveals a unique catalytic route to plant polyketides. Proc Natl Acad Sci U S A 109:12811-6 (2012) doi:10.1073/pnas.1200330109
